Reaction: PMF (MNXM01) [side 1] + melezitose (MNXM19270) [side 1] = PMF (MNXM01) [side 2] + melezitose (MNXM19270) [side 2]
Mass and charge balanced. Transport between compartments.

The same reaction in each source database:
- ModelSEED: H+ [outside] + Melezitose [outside] = H+ [inside] + Melezitose [inside]

Names: Melezitose transport via proton symport

Source identifiers: ModelSEED rxn12619
MetaNetX MNXR137127
